MNXR139848: reaction in the MetaNetX namespace

Reaction: chromopyrrolate + 2 NADH + 4 H(+) + 2 O2 = 2 CO2 + K-252c + 2 NAD(+) + 3 H2O
Mass and charge balanced.
EC numbers: 1.13.12.-

The same reaction in each source database:
- KEGG R11121: Chromopyrrolate + 2 Oxygen + 2 NADH + 3 H+ <=> K-252c + 2 CO2 + 3 H2O + 2 NAD+
- MetaCyc RXN-10924: chromopyrrolate + 2 dioxygen + 2 NADH + 4 H+ => K-252c + 2 CO2 + 3 H2O + 2 NAD+
- ModelSEED rxn48222: 2 NADH + 2 O2 + 4 H+ + chromopyrrolate = 3 H2O + 2 NAD + 2 CO2 + K-252c
